Organism: Homo sapiens

Regulation collected from pathway and interaction resources:
- CAMK2G (Calcium/calmodulin-dependent protein kinase type II subunit gamma) acts on [this gene product] [HPRD, PhosphoPoint, PhosphoSite, SIGNOR, iPTMnet, phosphoELM; PMID 11825621]
- CAMK4 (Calcium/calmodulin-dependent protein kinase type IV) acts on [this gene product] [PhosphoNetworks, phosphoELM; PMID 11825621]
- Signalling regulators without a cited paper, each acts on [this gene product]: CAMK2A [HPRD, PhosphoSite, iPTMnet, phosphoELM]
- Signalling regulators without a cited paper, each activates [this gene product]: HK1, TAC4 [KEGG]
- Phosphorylation at Ser213 by CAMK2G [HPRD, KEA, PhosphoSite, SIGNOR, phosphoELM; PMID 11825621]; CAMK4 [KEA, PhosphoNetworks; PMID 11825621]; CAMK2A [HPRD, PhosphoSite, phosphoELM]

Intercellular roles and location: intracellular, receptor

Target: SPR
Identifier: P35270
Protein name: Sepiapterin reductase